Relations of Homo sapiens adrenosterone in HumanCyc, through Pathway Commons
Pathway Commons derived these pairs by rule from the database's reactions. Any PMIDs belong to those reactions, and may not test the pair.

adrenosterone is produced from 11-oxotestosterone; 11beta-hydroxyandrost-4-ene-3,17-dione.
adrenosterone is used to produce 11-oxotestosterone; 11beta-hydroxyandrost-4-ene-3,17-dione.